MNXR105227: Xanthine transport in via proton symport

Reaction: PMF [side 1] + xanthine [side 1] = PMF [side 2] + xanthine [side 2]
Mass and charge balanced. Transport between compartments.
EC numbers: 2.A.40.-.-

The same reaction in each source database:
- BiGG XANt2 (Xanthine transport in via proton symport): H+ [cytosol] + Xanthine [cytosol] = H+ [extracellular] + Xanthine [extracellular]
- BiGG XANt2pp (Xanthine transport in via proton symport (periplasm)): H+ [cytosol] + Xanthine [cytosol] = H+ [periplasm] + Xanthine [periplasm]
- MetaCyc RXN-5076 (xanthine:proton symport): xanthine [outside] + H+ [outside] <=> xanthine [inside] + H+ [inside]
- MetaCyc TRANS-RXN-206: xanthine [outside] + H+ [outside] => xanthine [inside] + H+ [inside]
- Rhea 29663: xanthine(in) + H(+)(in) = xanthine(out) + H(+)(out)
- ModelSEED rxn05202 (TRANS-RXN-206.ce; Xanthine ion-coupled transport; transport of xanthine; xanthine permease; xanthine transport in via proton symport; xanthine transport in/out via proton symport; xanthine:proton symport; xanthinetransportinviaprotonsymport): H+ [outside] + XAN [outside] = H+ [inside] + XAN [inside]
- ModelSEED rxn09377 (transport of xanthine; RXN-5076.cp; TRANS-RXN-206.ce; Xanthine ion-coupled transport; xanthine permease; xanthine transport in via proton symport; xanthine transport in/out via proton symport; xanthine:proton symport; xanthinetransportinviaprotonsymport): H+ [outside] + XAN [outside] = H+ [inside] + XAN [inside]
- VMH XANt2: h [extracellular] + Xanthine [extracellular] => h [cytosol] + Xanthine [cytosol]
- VMH XANt2pp: h [periplasm] + Xanthine [periplasm] => h [cytosol] + Xanthine [cytosol]
- VMH XANt2r: h [extracellular] + Xanthine [extracellular] => h [cytosol] + Xanthine [cytosol]
- VMH XANt2rpp: h [periplasm] + Xanthine [periplasm] => h [cytosol] + Xanthine [cytosol]
